# bI3 intron splicing factor complex
Organism: Saccharomyces cerevisiae S288C
Complex Portal accession: CPX-1331
Assembly: Heterohexamer

Self-splicing ribozymal RNA Group I intron splicing factor. A guanosine cofactor docks onto an active G-binding site and hydrolyses the phosphodiester bond at the splice site located in P1, resulting in a free hydroxyl group at the upstream exon and the guanosine cofactor being attached to the 5-prime end of the intron. The terminal guanosine of the intron then occupies the G-binding site to organize the second ester-transfer reaction leading to the ligation of the adjacent upstream and downstream exons and release of the catalytic intron.

Properties: The catalytic core of the complex is formed at the interface of three RNA domains held in a precise and catalytically active three-dimensional architecture by inter-domain tertiary interactions stabilized by protein cofactors. The group I intron RNA core consists of two extended and roughly coaxially stacked helices that form a catalytic cleft, which binds, in turn, the 5-prime and 3-prime splice site helices and the guanosine 5-prime-monophosphate cofactor. The BI3 maturase and MRS1 bind the intron independently and assemble to form an active ribonucleoprotein catalyst of approximately 420 kDa.

Gene Ontology: mitochondrion (GO:0005739); Group I intron splicing (GO:0000372); endoribonuclease activity (GO:0004521); mRNA processing (GO:0006397)

Components:
UniProt EBI-16423101, 1 copy
MRS1 (Mitochondrial RNA-splicing protein MRS1, UniProt P07266), 4 copies
BI3 (Cytochrome b mRNA maturase bI3, UniProt Q9ZZW7), 1 copy

Evidence: physical interaction evidence used in manual assertion (ECO:0000353); intact:EBI-16426155
References: PMID 17280737